Relations of Homo sapiens ZNF271P in Comparative Toxicogenomics Database, through Pathway Commons
Gene-to-gene relations here were derived automatically, often by joining two papers through a shared chemical. They need not mean that one gene acts on the other.

ZNF271P has its expression controlled by INS [PMID 28628672]; NOG [PMID 27188386].
ZNF271P is affected by 2-methylcholine [PMID 21179406]; 3-isobutyl-1-methyl-7H-xanthine [PMID 28628672]; Arsenic [PMID 21291286]; CGP 52608 [PMID 28238834]; Lactic Acid [PMID 30851411]; atrazine [PMID 22378314]; bisphenol F [PMID 28628672]; butanal [PMID 26079696]; dexamethasone [PMID 28628672]; dicrotophos [PMID 28302478]; dorsomorphin [PMID 27188386]; doxorubicin [PMID 29803840]; indometacin [PMID 28628672]; methylmercury chloride [PMID 28001369]; sunitinib [PMID 31533062]; temozolomide [PMID 31758290]; trichostatin A [PMID 24935251]; valproic acid [PMID 25979313, 27188386].
ZNF271P is in a complex with RORA.